Pathway: L-proline biosynthesis
Organism: Brucella abortus (strain S19)

Class: Amino-acid biosynthesis

Sub-pathway: L-glutamate 5-semialdehyde from L-glutamate
Step 1 of 2: Glutamate 5-kinase, gene proB (BAbS19_I17320), UniProt B2S805, EC 2.7.2.11
  L-glutamate + ATP = L-glutamyl 5-phosphate + ADP [RHEA:14877]
  Location: Cytoplasm
  Function: Catalyzes the transfer of a phosphate group to glutamate to form L-glutamate 5-phosphate.
  Evidence for the pathway: by sequence model
